SynGO synapse annotation of Rpl18a
GO-CAM causal activity model. Organism: Mus musculus.
Rationale: The protein co-purifies with post-synaptic densities in a purification scheme starting from juvenile mouse hippocampus, and is identified by mass spectrometry. 13/11/2017 Pim - The protein is listed in Sup.Table S12 tab "High-confidence PSD".. Experimental description: "juvenile mouse hippocampus"

Annotated activities:
1. activity of Rpl18a [cell fractionation, mass spectrometry: PMID 25211037]
   occurs in: postsynaptic density (part of hippocampal formation) [PMID 25211037]

Gene products: Rpl18a